Reaction: long-chain-acyl-CoA:malonyl-[acyl-carrier protein] C-acyltransferase
KEGG reaction R13257

Equation
Long-chain acyl-CoA + Malonyl-[acyl-carrier protein] <=> Long-chain 3-oxoacyl-[acyl-carrier protein] + CoA + CO2

Compounds
  CoA (C00010, C21H36N7O16P3S)
  CO2 (C00011, CO2)
  Malonyl-[acyl-carrier protein] (C01209, C3H3O3SR)
  Long-chain acyl-CoA (C02843, C23H38N7O17P3S(CH2)2n)
  Long-chain 3-oxoacyl-[acyl-carrier protein] (C22858, C5H6O2SR2)

Substrate-product pairs
  CoA / Long-chain acyl-CoA (RC00004)

Enzymes
  mycobacterial beta-ketoacyl-[acyl carrier protein] synthase III (EC 2.3.1.301)

Orthologs
  mycobacterial beta-ketoacyl-[acyl-carrier protein] synthase III (mtfabH, K11608)

Comment
  general reaction

References
  Choi KH et al. Identification and substrate specificity of beta -ketoacyl (acyl carrier protein) synthase III (mtFabH) from Mycobacterium tuberculosis. J Biol Chem 275:28201-7 (2000) PMID:10840036
  Brown AK et al. Probing the mechanism of the Mycobacterium tuberculosis beta-ketoacyl-acyl carrier protein synthase III mtFabH: factors influencing catalysis and substrate specificity. J Biol Chem 280:32539-47 (2005) PMID:16040614
  Sachdeva S et al. Probing reactivity and substrate specificity of both subunits of the dimeric  Mycobacterium tuberculosis FabH using alkyl-CoA disulfide inhibitors and acyl-CoA  substrates. Bioorg Chem 36:85-90 (2008) PMID:18096200
  Gago G et al. Fatty acid biosynthesis in actinomycetes. FEMS Microbiol Rev 35:475-97 (2011) PMID:21204864
